Reaction: diphosphate + 3-dimethylallyl-4-hydroxyphenylpyruvate = dimethylallyl diphosphate + 3-(4-hydroxyphenyl)pyruvate
Mass and charge balanced.

The same reaction in each source database:
- KEGG: 3-(4-Hydroxyphenyl)pyruvate + Dimethylallyl diphosphate <=> 3-Dimethylallyl-4-hydroxyphenylpyruvate + Diphosphate
- MetaCyc: prenyl diphosphate + 3-(4-hydroxyphenyl)pyruvate => diphosphate + (4-hydroxy-3-prenylphenyl)pyruvate
- Rhea: 3-(4-hydroxyphenyl)pyruvate + dimethylallyl diphosphate = 3-dimethylallyl-4-hydroxyphenylpyruvate + diphosphate
- ModelSEED: DMAPP + p-hydroxyphenylpyruvate = PPi + H+ + 3-Dimethylallyl-4-hydroxyphenylpyruvate

Names: dimethylallyl diphosphate:4-hydroxyphenylpyruvate 3-dimethylallyltransferase; R06757; 4-hydroxyphenylpyruvate 3-dimethylallyltransferase
EC numbers: 2.5.1.111 (4-hydroxyphenylpyruvate 3-dimethylallyltransferase)
Source identifiers: KEGG R06757, MetaCyc RXN-14631, Rhea 37055, ModelSEED rxn04578
MetaNetX MNXR110509
